Regulon: PhrR regulon
Species: Pseudomonas fluorescens Pf-5
Database: RegPrecise 3
Biological process: Light-dependent DNA repair
Effector: Blue light; Adenosylcobalamin
Regulator family: MerR
Regulator locus tag: PFL_5146
Regulog: PhrR - Pseudomonadaceae
Regulator type: Transcription factor
Regulation mode: repressor
Size: 17 genes in 5 operons
Method: comparative genomics reconstruction; positions are relative to the first gene's start codon

Regulated operons:
Operon COG3272-phrR-phr-PF07366-PF00106-PF01593-PF07103-PF02353-PF11086
  Site: TATACAAATAATTTGACTTGTACA at -97 (score 6.5)
  COG3272 (PFL_5145): COG1683: Uncharacterized conserved protein / COG3272: Hypothetical protein YbgA
  phrR (PFL_5146): Transcriptional regulator, MerR family, associated with photolyase
  phr (PFL_5147): Deoxyribodipyrimidine photolyase (EC 4.1.99.3)
  PF07366 (PFL_5148): Protein of unknown function DUF1486
  PF00106 (PFL_5149): Oxidoreductase, short-chain dehydrogenase/reductase family (EC 1.1.1.-)
  PF01593 (PFL_5150): Flavin containing amine oxidoreductase
  PF07103 (PFL_5151): Protein of unknown function DUF1365
  PF02353 (PFL_5152): S-adenosyl-L-methionine dependent methyltransferase, similar to cyclopropane-fatty-acyl-phospholipid synthase
  PF11086 (PFL_5153): Protein of unknown function DUF2878
Operon COG1090-hemH
  Site: TGTACAATATTGTTTTTTGGTATA at -147 (score 5.6)
  COG1090 (PFL_5142): Predicted nucleoside-diphosphate sugar epimerase
  hemH (PFL_5141): Ferrochelatase, protoheme ferro-lyase (EC 4.99.1.1)
Operon mcp3
  Site: TGTACATGAAACTTTTTTTGTACA at -134 (score 6.1)
  mcp3 (PFL_2328): Methyl-accepting chemotaxis protein
Operon folE-PSEEN2737-PF12915
  Sites: TGTACAGATAAAAAGTATTGAATC at -229 (score 4.3); TGTACAAGTATTTGGGCTTATAAG at -190 (score 4.8); TGTACAAAAAATTAAATTGTCGTA at -145 (score 4.4)
  folE (PFL_2258): GTP cyclohydrolase I (EC 3.5.4.16) type 1
  PSEEN2737 (PFL_2259): FIG026291: Hypothetical periplasmic protein
  PF12915 (PFL_2260): Protein of unknown function (DUF3833)
Operon COG3380-PF09493
  Site: TATACCAAAAAACAATATTGTACA at -71 (score 5.7)
  COG3380 (PFL_5143): Predicted NAD/FAD-dependent oxidoreductase
  PF09493 (PFL_5144): Tryptophan-rich protein (DUF2389)
